alpha-hexylcinnamaldehyde
Dreissena polymorpha, Comparative Toxicogenomics Database, MeSH C551429

Effects on cell and tissue processes:
- alpha-hexylcinnamaldehyde results in decreased xenobiotic transmembrane transport, in Gills (PMID 26929997)
- [alpha-hexylcinnamaldehyde results in decreased xenobiotic transmembrane transport] which results in decreased export of calcein AM, in Gills (PMID 26929997)
